Relations of Homo sapiens PPOX in Recon X, through Pathway Commons
These relations were computed from reaction records, so a cited paper may support only one of the underlying steps.

PPOX controls consumption of protoporphyrinogen(2-) [PMID 8771201, 23467411].
PPOX controls production of protoporphyrinate [PMID 8771201].